Text mining of the figure suggests these Homo sapiens genes: APCS, IL6, CTNNB1, IFNG, KMO, AHR

Caption: The kynurenine pathway is initiated by the oxidation of tryptophan via the enzymes IDO and TDO, with downstream catabolites having toxic, antioxidant and cell-protective activity. Several feedback circuits involving the kynurenines, regulation of the Aryl Hydrocarbon Receptor (AHR), T cell production and balance and activity of the cell survival modulator GCN2 place the pathway in a central position to integrate many aspects of metabolic and feeding control. Quinolinic acid as an agonist and kynurenic acid as an antagonist at NMDA receptors contribute to the activity of feeding regulatory systems in the hypothalamus. Effects on β-catenin activation and translocation as well as key enzymes in the determination of cell viability, such as MAPK and ERK1/2 account for the effects of kynurenines on carcinogenesis.
Paper: Obesity and Cancer: Existing and New Hypotheses for a Causal Connection. Trevor W. Stone, et al. EBioMedicine. 2018 Apr;30:14-28. PMC5952217, F2
Pathway figure: Kynurenine pathway is initiated by the oxidation of tryptophan via the enzymes IDO and TDO, with downstream catabolites having toxic, antioxidant and cell-protective activity
